Reaction: Choloyl-CoA + 2-Fluoro-3-aminopropanoate <-> Coenzyme A + 3alpha,7alpha,12alpha-trihydroxy-5beta-cholan-24-oyl-2-fluoro-3-aminopropanoate (SABIO-RK)

Homo sapiens: bile acid-CoA:amino acid N-acyltransferase (EC 2.3.1.65), BAAT (Q14032). Source: Purification and characterization of bile acid-CoA:amino acid N-acyltransferase from human liver (PMID 2037576).
  Choloyl-CoA + 2-Fluoro-3-aminopropanoate => 3alpha,7alpha,12alpha-trihydroxy-5beta-cholan-24-oyl-2-fluoro-3-aminopropanoate + Coenzyme A; tissue liver; rate law Michaelis-Menten; pH 8.4, 37 °C; concentration(2-Fluoro-3-aminopropanoate) 0.00025 to 0.01 M, Km(2-Fluoro-3-aminopropanoate) 0.0022 M, concentration(Choloyl-CoA) 0.00115 M, Vmax 3.167e-06 mol s^-1 g^-1